G00009 (cpd29767) in ModelSEED biochemistry

Formed in:
- Protein asparagine + G00008 <=> Dolichyl diphosphate + G00009 (rxn31288, EC 2.4.1.119)
Consumed in:
- H2O + G00009 <=> D-Glucose + G00171 (rxn31289, EC 3.2.1.106)